dihydroorotate dehydrogenase
KEGG ortholog K00254
Symbol: DHODH, pyrD
EC: 1.3.5.2

Reactions catalysed:
(S)-Dihydroorotate + Quinone <=> Orotate + Hydroquinone (R01868)

Pathways:
Pyrimidine metabolism (map00240)
Metabolic pathways (map01100)
Biosynthesis of cofactors (map01240)

Modules:
De novo pyrimidine biosynthesis, glutamine (+ PRPP) => UMP (M00051)

Diseases:
Acrofacial dysostosis (H01376)

Functional classification:
Enzymes > 1. Oxidoreductases > 1.3  Acting on the CH-CH group of donors > 1.3.5  With a quinone or related compound as acceptor > 1.3.5.2  dihydroorotate dehydrogenase (quinone)

Genes in model organisms:
Homo sapiens (human): DHODH
Mus musculus (house mouse): Dhodh
Drosophila melanogaster (fruit fly): Dhod
Caenorhabditis elegans (nematode): dhod-1
Arabidopsis thaliana (thale cress): PYRD
Escherichia coli K-12 MG1655: pyrD
Rattus norvegicus (rat): Dhodh
Danio rerio (zebrafish): dhodh
Schizosaccharomyces pombe (fission yeast): ura3
Oryza sativa japonica (Japanese rice): OsJ_16613
Mycobacterium tuberculosis H37Rv: pyrD
Pseudomonas aeruginosa PAO1: pyrD
Synechocystis sp. PCC 6803: pyrD

Cross-references:
GO: 0004152

References:
Hines V et al. Purification and properties of the bovine liver mitochondrial dihydroorotate dehydrogenase. J Biol Chem 261:11386-92 (1986) PMID:3733756
Bader B et al. Expression, purification, and characterization of histidine-tagged rat and human flavoenzyme dihydroorotate dehydrogenase. Protein Expr Purif 13:414-22 (1998) PMID:9693067
Bjornberg O et al. The activity of Escherichia coli dihydroorotate dehydrogenase is dependent on a conserved loop identified by sequence homology, mutagenesis, and limited proteolysis. Biochemistry 38:2899-908 (1999) doi:10.1021/bi982352c
